Organism: Saccharomyces cerevisiae S288C
EC: 1.4.1.2

## Reactions catalysed
L-Glutamic acid + Water + NAD => Oxoglutaric acid + Ammonium + NADH + Hydrogen Ion

## Function
NAD(+)-dependent glutamate dehydrogenase which degrades glutamate to ammonia and alpha-ketoglutarate.

Enzyme or complex: Glutamate dehydrogenase, mitochondrial (GDH2, UniProt P33327)